GIT1: innate immunity interactions
Curated in InnateDB. Organism: Homo sapiens.

GRK5 physically associates with GIT1 (association). coimmunoprecipitation, fibroblast, kidney, PMID 9826657